Relations of Homo sapiens CBX5 in PhosphoSitePlus, through Pathway Commons

CBX5 has its phosphorylation controlled by AURKB [PMID 17287340, 17924679, 18212344, 18669648, 18691976, 19276368 and 22 more].